Pathway: L-arginine biosynthesis
Organism: Teredinibacter turnerae (strain ATCC 39867 / T7901)

Class: Amino-acid biosynthesis

Sub-pathway: N(2)-acetyl-L-ornithine from L-glutamate
Step 3 of 4: N-acetyl-gamma-glutamyl-phosphate reductase, gene argC (TERTU_3064), UniProt C5BP49, EC 1.2.1.38
  N-acetyl-L-glutamate 5-semialdehyde + phosphate + NADP(+) = N-acetyl-L-glutamyl 5-phosphate + NADPH + H(+) [RHEA:21588]
  Location: Cytoplasm
  Evidence for the pathway: by sequence model

Sub-pathway: carbamoyl phosphate from bicarbonate
Step 1 of 1: Carbamoyl phosphate synthase small chain, gene carA (TERTU_3293), UniProt C5BQ30, EC 6.3.5.5
  hydrogencarbonate + L-glutamine + 2 ATP + H2O = carbamoyl phosphate + L-glutamate + 2 ADP + phosphate + 2 H(+) [RHEA:18633]
  L-glutamine + H2O = L-glutamate + NH4(+) [RHEA:15889]
  Evidence for the pathway: by sequence model
